Automatic matches of the figure's words to Homo sapiens gene names (unchecked): TXNIP, NLRP3, GSDMD

Caption: Molecular mechanisms of CA treatment for HF. CA promotes Nrf2 expression and its nuclear translocation, thereby alleviating mitochondrial damage and pyroptosis in HF via the Nrf2/ROS/TXNIP pathway. This figure was generated by FigDraw. CA, calycosin; HF, heart failure; LADL, left anterior descending ligation; Nrf2, nuclear factor erythroid 2-related factor; ROS, reactive oxygen species; TRX, thioredoxin; TXNIP, thioredoxin-interacting protein; H/R, hypoxia-reoxygenation; NLRP3, NLR family pyrin domain-containing protein 3; GSDMD, gasdermin D; GSDMD-NT, GSDMD N-terminal fragments
Paper: Calycosin attenuates mitochondrial damage and pyroptosis in heart failure via the Nrf2/ROS/TXNIP pathway. Hua-Jing Yuan, et al. Int J Mol Med. 2025 Dec;56(6). PMC12513429, F8
Pathway figure: Molecular mechanisms of CA treatment for HF
